HSD17B12: pathway-derived functional interactions
Reactome functional interaction network. Organism: Homo sapiens.

HSD17B12 is acted on by [expression control] SREBF1.